# Congenital prothrombin deficiency
KEGG disease H01254
Category: Hematologic disease

Prothrombin (factor II) deficiency is an autosomal recessive disorder associated with moderate or severe bleeding tendency. It occurs in approximately 1 in 1-2 million people. Prothrombin is activated to thrombin, which in turn proteolytically cleaves fibrinogen to fibrin and contributes to forming a stable fibrin clot.

[Genes]
* F2 (coagulation factor II, thrombin)

[Pathways]
* Complement and coagulation cascades (hsa04610)

[Networks]
* Coagulation cascade (nt06514)

[Classification]
* Human diseases in ICD-11 classification > 03 Diseases of the blood or blood-forming organs > Coagulation defects, purpura or other haemorrhagic or related conditions > Coagulation defects > Congenital or constitutional haemorrhagic condition > 3B14  Other inherited coagulation factor deficiency with bleeding tendency
* Pathway-based classification of diseases > Immune system > nt06514  Coagulation cascade

[Cross-references]
* ICD-11: 3B14
* MeSH: C562724
* OMIM: 613679

[References]
* Meeks SL and Abshire TC. Abnormalities of prothrombin: a review of the pathophysiology, diagnosis, and treatment. Haemophilia 14:1159-63 (2008) doi:10.1111/j.1365-2516.2008.01832.x
* Pasmant E et al. A severe neonatal presentation of factor II deficiency. Eur J Haematol 87:464-6 (2011) doi:10.1111/j.1600-0609.2011.01670.x
